Regulon: BkdR regulon
Organism: Bacillus licheniformis DSM 13
Source: RegPrecise 3
Regulator type: Transcription factor
Regulation mode: activator
Size: 8 genes in 2 operons
Method: comparative genomics reconstruction; positions are relative to the first gene's start codon
Biological process: Branched-chain amino acid degradation
Regulator family: Fis
Regulator locus tag: BLi02587
Regulog: BkdR - Bacillales

Regulated operons:
Operon bkdR
  Sites: TGCAAATTGTTGCA at -61 (score 5.2); TGCAAAATTTTTCA at -31 (score 4.7)
  bkdR (BLi02587): Transcriptional regulator of isoleucine and valine utilization, Fis family
Operon ptb-bcd-buk-lpdV-bkdAA-bkdAB-bkdB
  Sites: TGCAATAAATTGCA at -134 (score 5.8); TGCAAAATCATGCA at -112 (score 4.6)
  ptb (BLi02586): Phosphate butyryltransferase (EC 2.3.1.19)
  bcd (BLi02585): Leucine dehydrogenase (EC 1.4.1.9)
  buk (BLi02584): Butyrate kinase (EC 2.7.2.7)
  lpdV (BLi02583): Branched-chain alpha-keto acid dehydrogenase E3 subunit (dihydrolipoamide dehydrogenase)
  bkdAA (BLi02582): Branched-chain alpha-keto acid dehydrogenase E1 subunit (2-oxoisovalerate dehydrogenase alpha subunit)
  bkdAB (BLi02581): Branched-chain alpha-keto acid dehydrogenase E1 subunit (2-oxoisovalerate dehydrogenase beta subunit)
  bkdB (BLi02580): Branched-chain alpha-keto acid dehydrogenase E2 subunit (lipoamide acyltransferase)
